gluconeogenesis III (MetaCyc pathway; reactions matched in BKMS-react)

- pyruvate carboxylase (EC 6.4.1.1) [Homo sapiens PC; Mus musculus Pc; Saccharomyces cerevisiae S288C PYC1, PYC2; Bacillus subtilis subsp. subtilis str. 168 pyc]: ATP + pyruvate + HCO3- + H+ = ADP + phosphate + oxaloacetate
   note: intermediate (carboxybiotin-[enzyme]); natural substrates
   ids: KEGG R00344; MetaCyc PYRUVATE-CARBOXYLASE-RXN; SABIO-RK 105; BRENDA BR153
-  (EC 3.1.3); alkaline phosphatase (EC 3.1.3.1) [Homo sapiens ALPP, ALPI, ALPG, ALPL; Mus musculus Iap, Alpg, Alpl; Saccharomyces cerevisiae S288C PHO8; Escherichia coli K-12 phoA; Bacillus subtilis subsp. subtilis str. 168 phoB, phoA, phoD]; glucose-1-phosphatase (EC 3.1.3.10) [Escherichia coli K-12 agp, yihX]; 5-amino-6-(5-phospho-D-ribitylamino)uracil phosphatase (EC 3.1.3.104) [Escherichia coli K-12 ybjI, yigB; Arabidopsis thaliana FHY1, GPP1, PYRP2; Bacillus subtilis subsp. subtilis str. 168 ycsE, yitU, ywtE]; acid phosphatase (EC 3.1.3.2) [Homo sapiens ACP7, ACP5, ACP1, ACP2, ACP3; Mus musculus Acp7, Acp5, Acp1, Acp2, Acp3; Saccharomyces cerevisiae S288C PHO3, PHO5, PHO11, PHO12, DIA3, LTP1; Escherichia coli K-12 aphA; Arabidopsis thaliana PAP10, PAP11, PAP12, PAP13, PAP15, PAP17, PAP18, PAP19, PAP20, PAP21, PAP22, PAP23]; phosphoglycerate phosphatase (EC 3.1.3.20); sugar-phosphatase (EC 3.1.3.23) [Escherichia coli K-12 hxpA, hxpB, ybiV, yidA, yigL; Bacillus subtilis subsp. subtilis str. 168 araL]; inositol-phosphate phosphatase (EC 3.1.3.25) [Homo sapiens IMPA1, IMPA2; Mus musculus Impa1, Impa2; Saccharomyces cerevisiae S288C INM1, INM2; Escherichia coli K-12 suhB; Arabidopsis thaliana HISN7, IMPL1, VTC4; Bacillus subtilis subsp. subtilis str. 168 suhB]; 4-phytase (EC 3.1.3.26); N-acylneuraminate-9-phosphatase (EC 3.1.3.29) [Homo sapiens NANP; Mus musculus Nanp]; 3-phosphoglycerate phosphatase (EC 3.1.3.38); phosphatidate phosphatase (EC 3.1.3.4) [Homo sapiens LPIN1, LPIN2, LPIN3, PLPP1, PLPP2, PLPP3, PLPP4, PLPP5; Mus musculus Lpin1, Lpin2, Lpin3, Plpp1, Plpp2, Plpp3, Plpp4, Plpp5; Saccharomyces cerevisiae S288C APP1, DPP1, LPP1, PAH1; Escherichia coli K-12 pgpB; Arabidopsis thaliana PAH1, PAH2]; sugar-terminal-phosphatase (EC 3.1.3.58); 2-deoxyglucose-6-phosphatase (EC 3.1.3.68) [Saccharomyces cerevisiae S288C DOG1, DOG2; Escherichia coli K-12 hxpB; Arabidopsis thaliana SGPP]; 3-phytase (EC 3.1.3.8) [Bacillus subtilis subsp. subtilis str. 168 phy]; glucose-6-phosphatase (EC 3.1.3.9) [Homo sapiens G6PC1, G6PC2, G6PC3; Mus musculus G6pc1, G6pc2, G6pc3]; prenyl-diphosphatase (EC 3.1.7.1); inorganic diphosphatase (EC 3.6.1.1) [Homo sapiens PPA2, PPA1, LHPP; Mus musculus Ppa2, Ppa1, Lhpp; Saccharomyces cerevisiae S288C PPA2, IPP1; Escherichia coli K-12 ppa; Arabidopsis thaliana PPA1, PPA2, PPA3, PPA4, PPA5, PPA6, PS2, At1g17710, TTM1, TTM2; Bacillus subtilis subsp. subtilis str. 168 ppaC, ppaX]: D-glucose 6-phosphate + H2O = D-glucose + phosphate
   note: natural substrates
   ids: KEGG R00303; MetaCyc RXN0-7362,RXN66-526; SABIO-RK 7713,796; BRENDA BR15946
- phosphoglycerate mutase (2,3-diphosphoglycerate-dependent) (EC 5.4.2.11) [Homo sapiens PGAM1, PGAM2, PGAM4, BPGM; Mus musculus Pgam1, Pgam2, Bpgm; Saccharomyces cerevisiae S288C GPM1, GPM2, GPM3; Escherichia coli K-12 gpmA; Arabidopsis thaliana gpmA1, gpmA2]; phosphoglycerate mutase (2,3-diphosphoglycerate-independent) (EC 5.4.2.12) [Escherichia coli K-12 gpmI; Arabidopsis thaliana PGM1, PGM2; Bacillus subtilis subsp. subtilis str. 168 gpmI]: 2-phospho-D-glycerate = 3-phospho-D-glycerate
   note: natural substrates
   ids: KEGG R01518; MetaCyc 3PGAREARR-RXN,RXN-15513; SABIO-RK 7641; BRENDA BR17
- phosphopyruvate hydratase (EC 4.2.1.11) [Homo sapiens ENO4, ENO1, ENO3, ENO2; Mus musculus Eno4, Eno1, Eno3, Eno2; Saccharomyces cerevisiae S288C ENO1, ENO2, ERR1, ERR2, ERR3; Escherichia coli K-12 eno; Arabidopsis thaliana ENO1, ENO2, ENO3; Bacillus subtilis subsp. subtilis str. 168 eno]: 2-phospho-D-glycerate = phosphoenolpyruvate + H2O
   note: natural substrates
   ids: KEGG R00658; MetaCyc 2PGADEHYDRAT-RXN; SABIO-RK 8; BRENDA BR3384
- fructose-bisphosphatase (EC 3.1.3.11) [Homo sapiens FBP1, FBP2; Mus musculus Fbp1, Fbp2; Saccharomyces cerevisiae S288C FBP1; Escherichia coli K-12 fbp, yggF, glpX; Arabidopsis thaliana CFBP1, CYFBP; Bacillus subtilis subsp. subtilis str. 168 fbp, glpX]; N-acylneuraminate-9-phosphatase (EC 3.1.3.29) [Homo sapiens NANP; Mus musculus Nanp]; sedoheptulose-bisphosphatase (EC 3.1.3.37) [Saccharomyces cerevisiae S288C SHB17; Arabidopsis thaliana At3g55800]; 3'(2'),5'-bisphosphate nucleotidase (EC 3.1.3.7) [Homo sapiens BPNT1, BPNT2; Mus musculus Bpnt1, Bpnt2; Saccharomyces cerevisiae S288C MET22; Escherichia coli K-12 cysQ; Arabidopsis thaliana SAL1, SAL2, SAL3, SAL4, AHL, At4g05090; Bacillus subtilis subsp. subtilis str. 168 nrnA]: D-fructose 1,6-bisphosphate + H2O = D-fructose 6-phosphate + phosphate
   note: natural substrates
   ids: KEGG R00762,R04780; MetaCyc F16BDEPHOS-RXN; SABIO-RK 10378,1117; BRENDA BR19198
- fructose-bisphosphate aldolase (EC 4.1.2.13) [Homo sapiens ALDOA, ALDOB, ALDOC; Mus musculus Aldoa, Aldob, Aldoc; Saccharomyces cerevisiae S288C FBA1; Escherichia coli K-12 fbaB, fbaA; Arabidopsis thaliana FBA4, FBA5, FBA6, FBA7, FBA8, FBA1, FBA2, FBA3; Bacillus subtilis subsp. subtilis str. 168 fbaA]; tagatose-bisphosphate aldolase (EC 4.1.2.40) [Escherichia coli K-12 gatY, kbaY]: D-fructose 1,6-bisphosphate = glycerone phosphate + D-glyceraldehyde 3-phosphate
   note: natural substrates
   ids: KEGG R01068,R01070; MetaCyc F16ALDOLASE-RXN; SABIO-RK 1338,3; BRENDA BR344,BS398846
- glucose-6-phosphate isomerase (EC 5.3.1.9) [Homo sapiens GPI; Mus musculus Gpi; Saccharomyces cerevisiae S288C PGI1; Escherichia coli K-12 pgi; Arabidopsis thaliana PGI1, PGIC; Bacillus subtilis subsp. subtilis str. 168 pgi]: alpha-D-glucose 6-phosphate = beta-D-fructofuranose 6-phosphate
   note: reversible; natural substrates
   ids: KEGG R02740; MetaCyc PGLUCISOM-RXN; BRENDA BR240
- L-lactate dehydrogenase (EC 1.1.1.27) [Homo sapiens LDHAL6A, LDHAL6B, LDHA, LDHB, LDHC; Mus musculus Ldha, Ldhb, Ldhc; Bacillus subtilis subsp. subtilis str. 168 ldh]; D-lactate dehydrogenase (EC 1.1.1.28) [Escherichia coli K-12 ldhA]; malate dehydrogenase [NAD(P)+] (EC 1.1.1.299); L-2-hydroxycarboxylate dehydrogenase (NAD+) (EC 1.1.1.337); malate dehydrogenase (EC 1.1.1.37) [Homo sapiens MDH1, MDH2, PHGDH; Mus musculus Mdh1, Mdh2; Saccharomyces cerevisiae S288C MDH2, MDH1, MDH3; Escherichia coli K-12 mdh; Arabidopsis thaliana MDH1, MDH2, MDH3, At1g53240, At3g15020, At3g47520, PMDH1, PMDH2; Bacillus subtilis subsp. subtilis str. 168 mdh]; L-2-hydroxycarboxylate dehydrogenase [NAD(P)+] (EC 1.1.1.375); malate dehydrogenase (oxaloacetate-decarboxylating) (EC 1.1.1.38) [Homo sapiens ME2; Mus musculus Me2; Saccharomyces cerevisiae S288C MAE1; Escherichia coli K-12 maeA; Bacillus subtilis subsp. subtilis str. 168 mleA, maeA, malS]; hydroxypyruvate reductase (EC 1.1.1.81) [Homo sapiens GRHPR; Mus musculus Grhpr; Saccharomyces cerevisiae S288C GOR1; Escherichia coli K-12 ghrA, ghrB; Arabidopsis thaliana HPR2, HPR3]; malate dehydrogenase (NADP+) (EC 1.1.1.82) [Arabidopsis thaliana At5g58330]; 3-isopropylmalate dehydrogenase (EC 1.1.1.85) [Saccharomyces cerevisiae S288C LEU2; Escherichia coli K-12 leuB; Arabidopsis thaliana IMDH1, IMDH2, IMDH3; Bacillus subtilis subsp. subtilis str. 168 leuB]; phosphoglycerate dehydrogenase (EC 1.1.1.95) [Homo sapiens PHGDH; Mus musculus Phgdh; Saccharomyces cerevisiae S288C SER33, SER3; Escherichia coli K-12 serA; Arabidopsis thaliana PGDH1, PGDH2, PGDH3; Bacillus subtilis subsp. subtilis str. 168 serA]; diiodophenylpyruvate reductase (EC 1.1.1.96): (S)-malate + NAD+ = oxaloacetate + NADH + H+
   note: natural substrates
   ids: KEGG R00342; MetaCyc MALATE-DEH-RXN,RXN-10813_WOP; SABIO-RK 113; BRENDA BR29300,BS188027
- phosphoenolpyruvate carboxykinase (GTP) (EC 4.1.1.32) [Homo sapiens PCK1, PCK2; Mus musculus Pck1, Pck2]; phosphoenolpyruvate carboxykinase (ATP) (EC 4.1.1.49) [Saccharomyces cerevisiae S288C PCK1; Escherichia coli K-12 pckA; Arabidopsis thaliana PCK1, PCK2; Bacillus subtilis subsp. subtilis str. 168 pckA]: GTP + oxaloacetate = GDP + phosphoenolpyruvate + CO2
   note: natural substrates
   ids: KEGG R00431; MetaCyc 4.1.1.32-RXN; SABIO-RK 106; BRENDA BR291
- phosphoglycerate kinase (GTP) (EC 2.7.2.10); phosphoglycerate kinase (EC 2.7.2.3) [Homo sapiens PGK1, PGK2; Mus musculus Pgk1, Pgk2; Saccharomyces cerevisiae S288C PGK1; Escherichia coli K-12 pgk; Arabidopsis thaliana PGK1, At1g56190, PGK3; Bacillus subtilis subsp. subtilis str. 168 pgk]: ATP + 3-phospho-D-glycerate = ADP + 3-phospho-D-glyceroyl phosphate
   note: natural substrates
   ids: KEGG R01512; MetaCyc PHOSGLYPHOS-RXN; SABIO-RK 6,7644; BRENDA BR47826,BS422744
- glyceraldehyde-3-phosphate dehydrogenase (phosphorylating) (EC 1.2.1.12) [Homo sapiens GAPDHS, GAPDH; Mus musculus Gapdhs, Gapdh; Saccharomyces cerevisiae S288C TDH1, TDH2, TDH3; Escherichia coli K-12 gapA; Arabidopsis thaliana GAPC1, GAPC2, GAPCP1, GAPCP2; Bacillus subtilis subsp. subtilis str. 168 gapA]; glyceraldehyde-3-phosphate dehydrogenase (NADP+) (phosphorylating) (EC 1.2.1.13) [Arabidopsis thaliana GAPA1, GAPA2, GAPB]; glyceraldehyde-3-phosphate dehydrogenase (NAD(P)+) (phosphorylating) (EC 1.2.1.59) [Bacillus subtilis subsp. subtilis str. 168 gapB]; glyceraldehyde-3-phosphate dehydrogenase (NADP+) (EC 1.2.1.9) [Arabidopsis thaliana ALDH11A3]: D-glyceraldehyde 3-phosphate + phosphate + NAD+ = 3-phospho-D-glyceroyl phosphate + NADH + H+
   note: NADP+ (ec 1.2.1.59, see R01063); natural substrates
   ids: KEGG R01061; MetaCyc GAPDHSYNEC-RXN_WOP,GAPOXNPHOSPHN-RXN; SABIO-RK 5,7844; BRENDA BR1125_WOP,BS424785
- triose-phosphate isomerase (EC 5.3.1.1) [Homo sapiens TPI1; Mus musculus Tpi1; Saccharomyces cerevisiae S288C TPI1; Escherichia coli K-12 tpiA; Arabidopsis thaliana TIM, CTIMC; Bacillus subtilis subsp. subtilis str. 168 tpiA]: D-Glyceraldehyde 3-phosphate = glycerone phosphate
   note: natural substrates
   ids: KEGG R01015; MetaCyc TRIOSEPISOMERIZATION-RXN; SABIO-RK 4; BRENDA BR219
Gene names in square brackets are Swiss-Prot proteins with that EC number.